Category: Trophoblast cells
Organism: Homo sapiens
Source: Vesiclepedia, tissue

Members (8):
- CD81, FN1, HSPA4, HSPD1, ICAM1, MICA, PDCD6IP, SERPINE1